# Inward rectifying potassium channel complex, Kir6.2-SUR2A
Organism: Homo sapiens
Complex Portal accession: CPX-197
Also called: ATP-sensitive potassium channel complex, Kir6.2-SUR2A; KCNJ11-SUR2A complex; K[ATP] channel complex; Sulfonylurea receptor 2, Kir6.2
Assembly: Heterooctamer

Weak inwards rectifying plasma membrane channel complex that facilitated the influx of potassium ions in an ATP- and MgADP-dependent manner and results in membrane hyperpolarisation and shortened action potentials. Activated by binding of MgADP or MgATP to the nucleotide binding domains (NBD) of the ABCC9/SUR2A subunit as well as extracellular K+ binding to the KCNJ11/Kir6.2 subunit. If MgATP binds it must first get hydrolised by the ATP hydrolysis activity of the NBD which also generates PtdIns(4,5)P2 from phosphatidylinositol. Channel activation possibly driven by conformational changes resulting from MgADP binding to SUR subunits and reducing ATP affinity to Kir6.2. Inhibited by intracellular ATP or ADP, Mg2+ and polyamines that bind to the Kir6.2 subunits. ATP/ADP probably changes the conformation of Kir6.2 while Mg2+ and polyamines physically block the flow of K+ through the channel pore. Also inhibited by exogenous sulfonylureas by binding to intracellular loops (possibly by displacing MgADP from NBDs). As ATP is a weak inhibitor Kir6.2 channels can open spontaneously and are classified as constitutively active ion channels. In the absence of ATP (but presence of MgATP), cardiac channels exhibit spontaneous bursts of rapid openings and closings (fast kinetics), which are separated by long closed intervals (slow kinetics). Conversely, ATP destabilizes channel open state and stabilizes its closed states by increasing the speed of gating. Found predominantly in cardiac smooth muscle, skeletal muscle smooth muscle, neurons and ovaries. Gating of the atrial K+ channel is mechanosensitive, and mechanical pressure applied to a cardiac cell leads to an increase in their activity.

Properties: The four Kir6.2/KCNJ11 subunits form the K+ channel with the ABCC9/SUR2A subunits attached round the outside of the channel by interaction of their respective N- and C-terminal cytoplasmic loops. These form a beta sheet that acts as a gating regulator. There are three different SUR subunits, SUR1 (ABCC8), SUR2A and SUR2B (ABCC9 isoforms 1 and 2). SUR1 channels are ~4-fold more ATP-sensitive than SUR2 channels.

Gene Ontology: potassium ion import across plasma membrane (GO:1990573); ATP binding (GO:0005524); potassium channel activity (GO:0005267); polyamine binding (GO:0019808); ATP-sensitive potassium channel complex (GO:0008282); ADP binding (GO:0043531); potassium ion binding (GO:0030955)

Components:
1. ABCC9 (ATP-binding cassette sub-family C member 9, UniProt O60706-1), 4 copies
2. KCNJ11 (ATP-sensitive inward rectifier potassium channel 11, UniProt Q14654), 4 copies

Ligands: MgATP (CHEBI:30617); ATP (CHEBI:15422); ADP (CHEBI:16761); MgADP (CHEBI:87194)
Disease: Dilated cardiomyopathy [EFO:0000407]: Decreased function of the heart associated with cardiac enlargement and congestive heart failure.; Ischemic preconditioning (= transient ischemic attack) [EFO:0003764]: Brief episodes of ischemia resulting in subsequent protection of the myocardium against later, more severe ischemic insult.; Ventricular arrhythmia (= ventricular fibrillation) [EFO:0004287]: A potentially lethal cardiac arrhythmia that is characterized by uncoordinated extremely rapid firing of electrical impulses (400-600/min) in heart venticles. Such asynchronous ventricular quivering or fibrillation prevents any effective cardiac output and results in unconsciousness (syncope). One of the major electrocardiographic patterns seen with cardiac arrest.; Sudden cardiac arrest [EFO:0004278]: Unexpected, rapid natural death due to cardiovascular collapse within one hour of initial symptoms. It is usually caused by the worsening of existing heart diseases.; Heart failure [EFO:0003144]; Prinzmetal angina (= coronary artery, = vessel spasms) [EFO:1000013]: Potentially caused by mutations in smooth muscle K[ATP] channel. A syndrome typically consisting of angina (cardiac chest pain) at rest that occurs in cycles. It is caused by vasospasm, a narrowing of the coronary arteries caused by contraction of the smooth muscle tissue in the vessel walls rather than directly by atherosclerosis (buildup of fatty plaque and hardening of the arteries).; Familial atrial fibrillation [MONDO:0018054]: A familial form of atrial fibrillation, a common sustained cardiac rhythm disturbance. Atrial fibrillation is characterized by disorganized atrial electrical activity and ineffective atrial contraction promoting blood stasis in the atria and reduces ventricular filling. It can result in palpitations, syncope, thromboembolic stroke, and congestive heart failure.; Hypertrichotic osteochondrodysplasia, Cantu type [MONDO:0009406]: Cantu syndrome is a rare disorder characterized by congenital hypertrichosis, osteochondrodysplasia, cardiomegaly, and dysmorphism.
Reactome: R-HSA-5678267
ChEMBL targets: CHEMBL2095198
Evidence: biological system reconstruction evidence based on orthology evidence used in manual assertion (ECO:0005544)
References: PMID 25236767, PMID 9382894, PMID 20086079, PMID 19079561